MNXR201545: reaction in the MetaNetX namespace

Reaction: 4-[(E)-2-(3,4-dihydroxyphenyl)ethenyl]-1,7-dihydroxy-2,3,5-trioxabicyclo[2.2.2]oct-7-en-6-one = (E)-caffeoylpyruvate + CO2 + hnu
Not balanced or not checked.

The same reaction in each source database:
- Rhea 71151: 4-[(E)-2-(3,4-dihydroxyphenyl)ethenyl]-1,7-dihydroxy-2,3,5-trioxabicyclo[2.2.2]oct-7-en-6-one = (E)-caffeoylpyruvate + hnu + CO2
